L-lysine biosynthesis via DAP pathway in Yersinia pseudotuberculosis serotype IB (strain PB1/+)

Class: Amino-acid biosynthesis

Sub-pathway: (S)-tetrahydrodipicolinate from L-aspartate
Step 4 of 4: 4-hydroxy-tetrahydrodipicolinate reductase, gene dapB (YPTS_0646), UniProt B2K3N1, EC 1.17.1.8
  (S)-2,3,4,5-tetrahydrodipicolinate + NAD(+) + H2O = (2S,4S)-4-hydroxy-2,3,4,5-tetrahydrodipicolinate + NADH + H(+) [RHEA:35323]
  (S)-2,3,4,5-tetrahydrodipicolinate + NADP(+) + H2O = (2S,4S)-4-hydroxy-2,3,4,5-tetrahydrodipicolinate + NADPH + H(+) [RHEA:35331]
  Location: Cytoplasm
  Function: Catalyzes the conversion of 4-hydroxy-tetrahydrodipicolinate (HTPA) to tetrahydrodipicolinate.
  Evidence for the pathway: by sequence model

Sub-pathway: LL-2,6-diaminopimelate from (S)-tetrahydrodipicolinate (succinylase route)
Step 1 of 3: 2,3,4,5-tetrahydropyridine-2,6-dicarboxylate N-succinyltransferase, gene dapD (YPTS_3126), UniProt B2JZ37, EC 2.3.1.117
  (S)-2,3,4,5-tetrahydrodipicolinate + succinyl-CoA + H2O = (S)-2-succinylamino-6-oxoheptanedioate + CoA [RHEA:17325]
  Location: Cytoplasm
  Evidence for the pathway: by sequence model
Step 3 of 3: Succinyl-diaminopimelate desuccinylase, gene dapE (YPTS_2879), UniProt B2K985, EC 3.5.1.18
  N-succinyl-(2S,6S)-2,6-diaminopimelate + H2O = (2S,6S)-2,6-diaminopimelate + succinate [RHEA:22608]
  Cofactors: Zn(2+), Co(2+)
  Function: Catalyzes the hydrolysis of N-succinyl-L,L-diaminopimelic acid (SDAP), forming succinate and LL-2,6-diaminopimelate (DAP), an intermediate involved in the bacterial biosynthesis of lysine and meso-diaminopimelic acid, an essential component of bacterial cell walls.
  Evidence for the pathway: by sequence model

Sub-pathway: DL-2,6-diaminopimelate from LL-2,6-diaminopimelate
Step 1 of 1: Diaminopimelate epimerase, gene dapF (YPTS_0203), UniProt B2K072, EC 5.1.1.7
  (2S,6S)-2,6-diaminopimelate = meso-2,6-diaminopimelate [RHEA:15393]
  Location: Cytoplasm
  Evidence for the pathway: by sequence model
